MNXR201048: reaction in the MetaNetX namespace

Reaction: all-trans-zeaxanthin (MNXM1364630) + O2 (MNXM735438) = (3R)-3-hydroxy-10'-apo-beta-carotenal (MNXM1365312) + (3R)-hydroxy-beta-ionone (MNXM1370186)
Mass and charge balanced.

The same reaction in each source database:
- Rhea 68104: all-trans-zeaxanthin + O2 = (3R)-3-hydroxy-10'-apo-beta-carotenal + (3R)-hydroxy-beta-ionone
